Organism: Cryptosporidium parvum Iowa II
Source: Library of Apicomplexan Metabolic Pathways (LAMP)

Enzymes:
- Fatty acid synthase I (mammlaian/fungal type); EC Number: 2.3.1.85; Gene id: cgd3_2180
- Fatty acid synthase I (mammlaian/fungal type); EC Number: 2.3.1.85; Gene id: cgd4_2900
- Cytosolic acetyl-CoA carboxylase (ACCase2); EC Number: 6.3.4.14; 6.4.1.2; Gene id: cgd8_3680
- Acyl carrier protein; EC Number: none; Gene id: Missing in annotation

The pathway described above is: Fatty acid elongation in the cytosol (FAS I system)

The de novo biosynthesis of fatty acids takes place through the cytosolic FAS I system in mammals and fungi. In FAS I system, a single multifunctional enzyme carries out the functions of beta-ketoacyl-ACP synthase, 3-oxoacyl-ACP reductase, 3-hydroxyacyl-ACP dehydratase, Enoyl-ACP reductase and ACP-acyl transferase. This systems is also present in apicomplexans such as Toxoplasma gondii and Cryptosporidium species and it is evident from the possessions of genes for larger multifunctional fatty acid synthase I and polyketide synthases in the gene models. The phylogenetic analysis has showed that Cryptosporidium parvum fatty acid synthase is evolutionarily related to the C. parvum polyketide synthase and also phylogenetically closer to bacterial polyketide synthases than to eukaryotic fatty acid synthases [1]. This suggests that FAS I can be a possible drug target. In contrast to seven enzymatic domains of mamalian enzyme, C. parvum enzyme contains 21 domains arranged in starter unit containing fatty acid ligase and an acyl-carrier protein, three elongation modules each containing five enzymatic domains performing above mentioned functions and an acyl carrier protein domain and the termination domain [2]. The cloning, expression and substrate inhibition studies of recombinant loading unit of C. parvum FASI by Zhu et al has showed that the potential substrates are fatty acids of C12-C24 chain length with higher preference for C16 suggesting the role for apicomplexan FAS I in elongation rather than de novo biosynthesis [3]. On the basis of the presence of three functional elongation modules and the preference for C16 as substrate, it has been suggested that this enzyme catalyses three cycles of elongation adding 6 carbon chain length and produces C22 fatty acids [4]. Although it is not feasible to identify the products of even larger polyketide synthase of C. parvum, it has been identified that these also prefer long-chain fatty acids with increased affinity for C16 palmitoic acid [5].

Sources and fates of metabolites:
- substrate Fatty acid (upto C16), from Host
- product Fatty acid (upto C22), used in Fatty acid elongation in the ER, Phosphatidylethanolamine and phosphatidylserine metabolism
- substrate Acetyl-CoA, from Pyruvate metabolism
- substrate ACP, from CoA biosynthesis
